# T3SS secreted effector NleE
KEGG ortholog K23654
Symbol: nleE, ospZ

Pathways
- Pathogenic Escherichia coli infection (map05130)
- Shigellosis (map05131)

Networks
- Pathogenic Escherichia coli (nt06180)
- Shigella (nt06182)
- TNF signaling (nt06516)
- Escherichia/Shigella NleE/OspZ to TNF-NFKB signaling pathway (N00927)

References
- Newton HJ et al. The type III effectors NleE and NleB from enteropathogenic E. coli and OspZ from Shigella block nuclear translocation of NF-kappaB p65. PLoS Pathog 6:e1000898 (2010) doi:10.1371/journal.ppat.1000898
